Early signals from the reproductive system determine somatic maintenance
Dietary-Induced Signals That Activate the Gonadal Longevity Pathway during Development Regulate a Proteostasis Switch in Caenorhabditis elegans Adulthood. Netta Shemesh, et al. Front Mol Neurosci. 2017;10:254. PMC5552676, F7

Early signals from the reproductive system determine somatic maintenance. (A) Proteostasis of young adult animals is robust, showing low levels of protein damage, effective activation of stress responses and high rates of stress survival. Following the onset of reproduction, signals from GSCs activate a regulatory switch that changes the proteostatic capacity of the soma. (B) Inhibiting GSC proliferation induces sterility and allows the organism to maintain robust proteostasis by somatic gonad signals, as seen in young animals. (C) DGLA supplementation during the L2–L4 stage has a beneficial effect on proteostatic collapse, depending on somatic gonad function, and a negative effect on fecundity. (D) AA supplementation during the L2–L4 stage has a beneficial effect on proteostasis during adulthood.

Possible Caenorhabditis elegans genes, matched automatically to the figure's text: daf-16, hsf-1, jmjd-3.1, cyp-33E2
